Pathway figure: Schematic illustrating the cancer utilization of the metabolic pathways
Paper: PKM2, a Central Point of Regulation in Cancer Metabolism. Nicholas Wong, et al. Int J Cell Biol. 2013;2013:242513. PMC3586519, F1
Candidate Homo sapiens genes, from OCR of the figure and alias matching: G6PD, LDHA, PDK1

Caption: Schematic illustrating the cancer utilization of the metabolic pathways. Pyruvate kinase catalyzes the last step of glycolysis by converting PEP and ADP to pyruvate and ATP, respectively. PKM2 dimers and tetramers possess low and high levels of Pyruvate kinase activity, respectively. With reduced enzymatic activity, PKM2 dimer drives aerobic glycolysis, which allows the intermediate metabolites to be used for the synthesis of nucleotides, amino acids, and lipids and the production of reduced NADPH (see the pentose phosphate pathway). HIF-1 upregulates the indicated proteins. GLUT: glucose transporter, HK: hexokinase, G6PD: glucose-6-phosphate dehydrogenase, HIF-1: hypoxia-inducible factor 1, LDHA: lactate dehydrogenase A, PDK1: pyruvate dehydrogenase kinase isoenzyme 1, and PDH: pyruvate dehydrogenase.
